EC 2.6.1.66: valine--pyruvate transaminase

Reaction catalysed:
- L-valine + pyruvate = 3-methyl-2-oxobutanoate + L-alanine
Other names: alanine--valine transaminase; transaminase C; valine--pyruvate aminotransferase
Comments:
- Different from EC 2.6.1.42.
Class: Transferases (EC 2.-.-.-) > Transferring nitrogenous groups (EC 2.6.-.-) > Transaminases (EC 2.6.1.-)
Rhea reactions: L-valine + pyruvate = 3-methyl-2-oxobutanoate + L-alanine (RHEA:22912)
Cofactors recorded on its proteins: pyridoxal 5'-phosphate (2)

Swiss-Prot proteins (2 in 2 organisms):
- Escherichia coli (strain K12): avtA (P09053)
- Mycobacterium tuberculosis (strain ATCC 25618 / H37Rv): aspB (P96847)
